RHEA:35023: hydroquinone O-beta-D-glucopyranoside(out) = hydroquinone O-beta-D-glucopyranoside(in)

Participants:
- hydroquinone O-beta-D-glucopyranoside [hydroquinone O-β-D-glucopyranoside] (outside): CHEBI:18305; formula C12H16O7, charge 0; SMILES OC[C@H]1O[C@@H](Oc2ccc(O)cc2)[C@H](O)[C@@H](O)[C@@H]1O
- hydroquinone O-beta-D-glucopyranoside [hydroquinone O-β-D-glucopyranoside] (inside): CHEBI:18305; formula C12H16O7, charge 0; SMILES OC[C@H]1O[C@@H](Oc2ccc(O)cc2)[C@H](O)[C@@H](O)[C@@H]1O
Reaction SMILES (left to right): OC[C@H]1O[C@@H](OC2=CC=C(O)C=C2)[C@H](O)[C@@H](O)[C@@H]1O>>OC[C@H]1O[C@@H](OC2=CC=C(O)C=C2)[C@H](O)[C@@H](O)[C@@H]1O
Status: approved, transport across a membrane, chemically balanced.

Literature: PMID:19965875
